# Steroid
KEGG compound C00377

Reactions
  Steroid + [Reduced NADPH---hemoprotein reductase] + Oxygen <=> 21-Hydroxysteroid + [Oxidized NADPH---hemoprotein reductase] + H2O (R02130, EC 1.14.14.16)
  Steroid + [Reduced NADPH---hemoprotein reductase] + Oxygen <=> 17alpha-Hydroxysteroid + [Oxidized NADPH---hemoprotein reductase] + H2O (R02131, EC 1.14.14.19)
  2 Reduced adrenal ferredoxin + Steroid + Oxygen + 2 H+ <=> 11beta-Hydroxysteroid + 2 Oxidized adrenal ferredoxin + H2O (R02726, EC 1.14.15.4)

Comment
  Generic compound in reaction hierarchy

Cross-references
  PubChem: 3667
  ChEBI: 35341
